ultra-long-chain fatty acid biosynthesis
Source: HumanCyc, through Pathway Commons. Organism: Homo sapiens.
The pairs below are inferred automatically from reactions and complexes. Any citations are for those, not for the pair itself.

Network:
ELOVL4 catalyses a step that precedes the step catalysed by HSD17B12 [PMID 12482854, 18329855].
TECR catalyses a step that precedes the step catalysed by ELOVL4 [PMID 12482854, 18329855].
malonyl-CoA(5-) is consumed under control of ELOVL4 [PMID 11138005, 15189125, 16036915, 18329855, 18728184].
Each of hexacosanoyl-CoA(4-), montanoyl-CoA(4-), triacontanoyl-CoA(4-) is consumed under control of ELOVL4 [PMID 18329855].
Each of 3-oxo-octacosanoyl-CoA(4-), 3-oxotriacontanoyl-CoA(4-), 3-oxodotriacontanoyl-CoA(4-) is consumed under control of HSD17B12 [PMID 12482854].
trans-2-octacosenoyl-CoA(4-) is consumed under control of TECR [PMID 12482854].
malonyl-CoA(5-) is used to produce coenzyme A(4-) [PMID 1735445, 1834642, 1988962, 2355017, 2669958, 5411545 and 31 more]; 3-oxo-octacosanoyl-CoA(4-), 3-oxodotriacontanoyl-CoA(4-), 3-oxotriacontanoyl-CoA(4-).
hexacosanoyl-CoA(4-) is used to produce 3-oxo-octacosanoyl-CoA(4-), coenzyme A(4-).
3-oxo-octacosanoyl-CoA(4-) is used to produce (R)-3-hydroxyoctacosanoyl-CoA(4-).
montanoyl-CoA(4-) is used to produce 3-oxotriacontanoyl-CoA(4-), coenzyme A(4-).
3-oxotriacontanoyl-CoA(4-) is used to produce (R)-3-hydroxytriacontanoyl-CoA(4-).
(R)-3-hydroxyoctacosanoyl-CoA(4-) is used to produce trans-2-octacosenoyl-CoA(4-).
trans-2-octacosenoyl-CoA(4-) is used to produce montanoyl-CoA(4-).
(R)-3-hydroxytriacontanoyl-CoA(4-) is used to produce trans-2-triacontenoyl-CoA(4-).
trans-2-triacontenoyl-CoA(4-) is used to produce triacontanoyl-CoA(4-).
triacontanoyl-CoA(4-) is used to produce 3-oxodotriacontanoyl-CoA(4-), coenzyme A(4-).
ELOVL4 controls production of coenzyme A(4-) [PMID 11138005, 15189125, 16036915, 18329855, 18728184]; 3-oxo-octacosanoyl-CoA(4-), 3-oxodotriacontanoyl-CoA(4-), 3-oxotriacontanoyl-CoA(4-) [PMID 18329855].
HSD17B12 controls production of (R)-3-hydroxyoctacosanoyl-CoA(4-), (R)-3-hydroxytriacontanoyl-CoA(4-) [PMID 12482854].
TECR controls production of montanoyl-CoA(4-) [PMID 12482854].
malonyl-CoA(5-) reacts with hexacosanoyl-CoA(4-), montanoyl-CoA(4-), triacontanoyl-CoA(4-).

Genes (3): ELOVL4, HSD17B12, TECR
Small molecules (12): (R)-3-hydroxyoctacosanoyl-CoA(4-); (R)-3-hydroxytriacontanoyl-CoA(4-); 3-oxo-octacosanoyl-CoA(4-); 3-oxodotriacontanoyl-CoA(4-); 3-oxotriacontanoyl-CoA(4-); coenzyme A(4-); hexacosanoyl-CoA(4-); malonyl-CoA(5-); montanoyl-CoA(4-); trans-2-octacosenoyl-CoA(4-); trans-2-triacontenoyl-CoA(4-); triacontanoyl-CoA(4-)